Relations of Homo sapiens MIR1304 in Comparative Toxicogenomics Database, through Pathway Commons

MIR1304 is affected by benzo[a]pyrene [PMID 27901495]; chromium(6+) [PMID 30690063]; decabromodiphenyl ether [PMID 34166751]; paracetamol [PMID 28545106]; paraquat [PMID 25314302]; sodium arsenite [PMID 34032870].